Organism: Corynebacterium glutamicum (strain ATCC 13032 / DSM 20300 / JCM 1318 / BCRC 11384 / CCUG 27702 / LMG 3730 / NBRC 12168 / NCIMB 10025 / NRRL B-2784 / 534)

Sub-pathway: 5-aminolevulinate from L-glutamyl-tRNA(Glu)
Step 1 of 2: Glutamyl-tRNA reductase, gene hemA (Cgl0417), UniProt P0C543, EC 1.2.1.70
  (S)-4-amino-5-oxopentanoate + tRNA(Glu) + NADP(+) = L-glutamyl-tRNA(Glu) + NADPH + H(+) [RHEA:12344]
  Evidence for the pathway: by sequence model
Step 2 of 2: Glutamate-1-semialdehyde 2,1-aminomutase, gene hemL (Cgl0437), UniProt Q8NT73, EC 5.4.3.8
  (S)-4-amino-5-oxopentanoate = 5-aminolevulinate [RHEA:14265]
  Cofactors: pyridoxal 5'-phosphate
  Location: Cytoplasm
  Evidence for the pathway: by sequence model

Sub-pathway: coproporphyrinogen-III from 5-aminolevulinate
Step 2 of 4: Porphobilinogen deaminase, gene hemC (Cgl0418), UniProt Q8NT90, EC 2.5.1.61
  4 porphobilinogen + H2O = hydroxymethylbilane + 4 NH4(+) [RHEA:13185]
  Cofactors: dipyrromethane
  Function: Tetrapolymerization of the monopyrrole PBG into the hydroxymethylbilane pre-uroporphyrinogen in several discrete steps.
  Evidence for the pathway: by sequence model
Step 4 of 4: Uroporphyrinogen decarboxylase, gene hemE (Cgl0435), UniProt Q8NT75, EC 4.1.1.37
  uroporphyrinogen III + 4 H(+) = coproporphyrinogen III + 4 CO2 [RHEA:19865]
  Location: Cytoplasm
  Evidence for the pathway: by sequence model

Pathway: protoporphyrin-IX biosynthesis (porphyrin-containing compound metabolism) in Corynebacterium glutamicum (strain ATCC 13032 / DSM 20300 / JCM 1318 / BCRC 11384 / CCUG 27702 / LMG 3730 / NBRC 12168 / NCIMB 10025 / NRRL B-2784 / 534).
